iDPM21RW: Model of Dolosigranulum pigrum 83VPs KB5 (BioModels MODEL2012220003): Aminoacyl-tRNA biosynthesis - Dolosigranulum pigrum
Organism: Dolosigranulum pigrum
1 reaction and 1 gene.

reaction | equation | compartment | EC | gene rule | PMID
GLUTRS: Glutamyl-tRNA synthetase | ATP + L-Glutamate + TRNA (Glu) → AMP + L-Glutamyl-tRNA(Glu) + Diphosphate | cytosol | 6.1.1.17, 6.1.1.24, 6.1.1.- | WP_143332999.1 | -